Caption: Proposed cycloheximide and other glutaramide biosynthetic pathways. (A) Proposed biosynthetic pathway of the five conserved modules of the AT-less PKS of glutaramide antibiotics. A loading module (green): ACP, acyl carrier protein; AT, malonyl-CoA ACP transacylase; AMT, amidotransferase. An AT-less modular type I polyketide synthase (PKS) region (gray): KS, ketosynthase; DH, dehydratase; ER, enoylreductase; MT, methyltransferase; ACP, acyl carrier protein; X, uncharacterized cyclization domain; TE, thiosesterase. (B) Proposed catalytic domains and biosynthetic pathway including the Michael addition catalyzed by the X uncharacterized domain to generate the characteristic glutaramide ring. (C) Proposed pathway for cycloheximide formation mediated by tailoring gene cluster. (D) Proposed pathway for 9-methylstreptomidone formation. (E) Proposed pathway for iso-migrastatin formation. (F) Proposed pathway for lactimidomycin formation. (C,E) Nucleotides of Saccharomyces cerevisiae 25S rRNA that directly interact with cycloheximide and lactimidomycin in the ribosome.
Paper: Genomic and Secondary Metabolite Analyses of Streptomyces sp. 2AW Provide Insight into the Evolution of the Cycloheximide Pathway. Elizabeth R. Stulberg, et al. Front Microbiol. 2016;7:573. PMC4853412, F2
Pathway figure: Proposed cycloheximide and other glutaramide biosynthetic pathways
